Organism: Homo sapiens
Assembly: Heterodimer

Components:
BACH1 (Transcription regulator protein BACH1, UniProt O14867), 1 copy
MAFG (Transcription factor MafG, UniProt O15525), 1 copy

Evidence: physical interaction evidence used in manual assertion (ECO:0000353); intact:EBI-26590418
References: PMID 23661758, PMID 28186491, PMID 33897412, PMID 33809182

Complex: bZIP transcription factor complex, BACH1-MAFG
Complex Portal accession: CPX-2872

Transcription factor complex which binds to a specific DNA consensus sequence to regulate transcription. The DNA recognition sequence depends on the composition of the bZIP dimer with the complex either binding to the preferred region of one of the partners or to a novel bZIP cognate site. Acts as a transcriptional repressor binding to the MARE (Maf recognition element) site in gene promoters, thus repressing the expression of NFE2L2 (Q16236) target genes which play a key role in the response to oxidative stress. Represses the transcription of heme oxygenase 1 (P09601) under low heme conditions. When free heme levels rise, activated NFE2L2 partners with MAF proteins to enable transactivation of HMOX1. Heme binds to BACH1 and heme-bound BACH1 undergoes nuclear export and ubiquitin-dependent degradation.

Properties: Dimerization is mediated by the basic leucine-zipper (bZIP) 60-80 amino acid domain, consisting of a highly conserved DNA binding basic region and a more diversified leucine zipper dimerization region. The latter domain adopts an alpha helical structure where leucine, or leucine-like, side chains line up on the same side of the helix and interact with the alpha helix of the leucine zipper of the other family member to enable dimer formation. DNA binding specificity appears to be linked to low-affinity binding sites which guide transcription factors to their cognate target sites.

Gene Ontology: negative regulation of transcription by RNA polymerase II (GO:0000122); RNA polymerase II transcription regulatory region sequence-specific DNA binding (GO:0000977); DNA-binding transcription repressor activity, RNA polymerase II-specific (GO:0001227); nucleus (GO:0005634); RNA polymerase II transcription regulator complex (GO:0090575)